# Methohexital
KEGG compound C07844

Properties
* Formula: C14H18N2O3
* Exact mass: 262.1317
* Mol weight: 262.30

Comment
* Same as: D04985

Cross-references
* CAS: 151-83-7
* PubChem: 10046
* ChEBI: 102216
* J-GLOBAL: J10.986J
